Complex: SNARE complex (Stx4, Snap25, Vamp2)
Species: Rattus norvegicus
Database: CORUM
Description: SNARE (N-ethylmaleimide-sensitive factor attachment protein receptor) complexes are responsible for membrane fusion in the secretory pathway.
Functions: vesicle fusion; synaptic vesicle transport; synaptic vesicle exocytosis
Purification: far western blotting
Reference: PMID 10336434

Subunits (3):
- Snap25 (synaptosome associated protein 25): Synaptosomal-associated protein 25
- Stx4 (syntaxin 4): Syntaxin-4
- Vamp2 (vesicle-associated membrane protein 2): Vesicle-associated membrane protein 2
